Relations of Homo sapiens 3-Oxotetradecanoyl-[acp] in Recon X, through Pathway Commons
These relations were computed from reaction records, so a cited paper may support only one of the underlying steps.

3-Oxotetradecanoyl-[acp] is produced from Dodecanoyl-ACP (n-C12:0ACP) [PMID 4452359, 6137188, 7567999, 7834997, 8962082, 11750882]; carboxyacetyl-[acyl-carrier protein] [PMID 4452359, 6137188, 7567999, 7834997, 8962082, 11750882].
3-Oxotetradecanoyl-[acp] is used to produce Dodecanoyl-ACP (n-C12:0ACP) [PMID 4452359, 6137188, 7567999, 7834997, 8962082, 11750882]; carboxyacetyl-[acyl-carrier protein] [PMID 4452359, 6137188, 7567999, 7834997, 8962082, 11750882].
3-Oxotetradecanoyl-[acp] reacts with carbon dioxide [PMID 4452359, 6137188, 7567999, 7834997, 8962082, 11750882]; holo-[acyl-carrier protein] [PMID 4452359, 6137188, 7567999, 7834997, 8962082, 11750882].